RHEA:76347: (2R,3S)-3-isopropylmalate(in) + sulfate(out) = (2R,3S)-3-isopropylmalate(out) + sulfate(in)

Left side:
- (2R,3S)-3-isopropylmalate [(2R,3S)-3-isopropylmalate(2−)] (inside): CHEBI:35121; formula C7H10O5, charge -2; SMILES CC(C)[C@H](C(=O)[O-])[C@@H](O)C(=O)[O-]
- sulfate (outside): CHEBI:16189; formula O4S, charge -2; SMILES O=S(=O)([O-])[O-]
Right side:
- (2R,3S)-3-isopropylmalate [(2R,3S)-3-isopropylmalate(2−)] (outside): CHEBI:35121; formula C7H10O5, charge -2; SMILES CC(C)[C@H](C(=O)[O-])[C@@H](O)C(=O)[O-]
- sulfate (inside): CHEBI:16189; formula O4S, charge -2; SMILES O=S(=O)([O-])[O-]
Reaction SMILES (left to right): CC(C)[C@H](C(=O)[O-])[C@@H](O)C(=O)[O-].O=S(=O)([O-])[O-]>>CC(C)[C@H](C(=O)[O-])[C@@H](O)C(=O)[O-].O=S(=O)([O-])[O-]
Status: approved, transport across a membrane, chemically balanced.
Specific form of: a dicarboxylate(in) + sulfate(out) = a dicarboxylate(out) + sulfate(in) (RHEA:76595)

Enzymes curated in Swiss-Prot (2 proteins, 2 organisms):
- Saccharomyces cerevisiae (strain ATCC 204508 / S288c) (Baker's yeast): OAC1, Mitochondrial oxaloacetate transport protein (P32332; physiological direction left-to-right and right-to-left; experimental; PMID:18682385)
- Schizosaccharomyces pombe (strain 972 / ATCC 24843) (Fission yeast): oac1, Mitochondrial oxaloacetate transport protein (Q9UTN1; physiological direction left-to-right and right-to-left; by similarity)

Literature: PMID:18682385
